MNXR187592: 4alpha-hydroxymethyl-4beta-methyl-5alpha-cholesta-8,24-dien-3beta-ol dehydrogenase

Reaction: 2 FERRICYTOCHROME-B5 + 4beta-methylzymosterol-4alpha-carbaldehyde + 2 H2O = 2 FERROCYTOCHROME-B5 + O2 + 4alpha-hydroxymethyl-4beta-methylzymosterol
Not balanced or not checked.
Compounds:
- FERRICYTOCHROME-B5 (MNXM726595; seedM:cpd27029), C34H30FeN4O4*, charge -1, SMILES [*][Fe-]123N4C5=CC6=C(C=C)C(C)=C(C=C7C(C)=C(CCC(=O)[O-])C(=[N+]71)[CH+]C1=C(CCC(=O)[O-])C(C)=C(C=C4C(C=C)=C5C)N12)N63
- 4beta-methylzymosterol-4alpha-carbaldehyde (MNXM739477; chebi:87287), C29H46O2, charge 0, SMILES CC(C)=CCC[C@@H](C)[C@H]1CC[C@H]2C3=C(CC[C@]12C)[C@@]1(C)CC[C@H](O)[C@@](C)(C=O)[C@@H]1CC3
- H2O (WATER; mnx:WATER), H2O, charge 0, SMILES [H]O[H]
- FERROCYTOCHROME-B5 (MNXM726613; seedM:cpd27031), C34H30FeN4O4*, charge -2, SMILES [*][Fe-2]123N4C5=CC6=C(C=C)C(C)=C(C=C7C(C)=C(CCC(=O)[O-])C(=[N+]71)[CH+]C1=C(CCC(=O)[O-])C(C)=C(C=C4C(C=C)=C5C)N12)N63
- O2 (MNXM735438; chebi:15379), O2, charge 0, SMILES O=O
- 4alpha-hydroxymethyl-4beta-methylzymosterol (MNXM738830; chebi:87289), C29H48O2, charge 0, SMILES CC(C)=CCC[C@@H](C)[C@H]1CC[C@H]2C3=C(CC[C@]12C)[C@@]1(C)CC[C@H](O)[C@@](C)(CO)[C@@H]1CC3

The same reaction in each source database:
- ModelSEED rxn47706 (4alpha-hydroxymethyl-4beta-methyl-5alpha-cholesta-8,24-dien-3beta-ol dehydrogenase): O2 + 2 H+ + 4alpha-hydroxymethyl-4beta-methyl-5alpha-cholesta-8,24-dien-3beta-ol + 2 FERROCYTOCHROME-B5 = 2 H2O + 4alpha-formyl-4beta-methyl-5alpha-cholesta-8,24-dien-3beta-ol + 2 FERRICYTOCHROME-B5
